Automatic matches of the figure's words to Homo sapiens gene names (unchecked): CNTFR, CSF2RB, MCL1, BCL2, STAT3, JAK2, IRF9, PIM1, LIFR, AIP, MTOR

Caption: Schematic diagram of the selected miRNA-mRNA interaction networks involved in Jak-STAT signaling pathway. The network was built based on KEGG pathway map (KEGG: hsa04630). The miRNAs are indicated by rhombus. The predicted miRNA-mRNA interactions are indicated by dotted lines and the thick lines indicate validated miRNA-mRNA interactions.
Paper: MicroRNA expression profiles and type 1 diabetes mellitus: systematic review and bioinformatic analysis. Taís S Assmann, et al. Endocr Connect. 2017 Nov;6(8):773-790. PMC5682418, F5
Pathway figure: Selected miRNA-mRNA interaction networks involved in Jak-STAT signaling pathway
